MNXR201637: reaction in the MetaNetX namespace

Reaction: glycodeoxycholate (MNXM1108524) [side 1] = glycodeoxycholate (MNXM1108524) [side 2]
Mass and charge balanced. Transport between compartments.
Compounds:
- glycodeoxycholate (MNXM1108524; chebi:82982), C26H42NO5, charge -1, SMILES C[C@H](CCC(=O)NCC(=O)[O-])[C@H]1CC[C@H]2[C@@H]3CC[C@@H]4C[C@H](O)CC[C@]4(C)[C@H]3C[C@H](O)[C@]12C

The same reaction in each source database:
- Rhea 71867: glycodeoxycholate(out) = glycodeoxycholate(in)
- VMH HMR_9189: Glycodeoxycholic Acid [cytosol] => Glycodeoxycholic Acid [extracellular]
- VMH M01989tex: Glycodeoxycholic Acid [extracellular] => Glycodeoxycholic Acid [periplasm]
